Type: small molecule
Organism: Homo sapiens

Targets:
[this small molecule] up-regulates the activity of VKORC1L1 by chemical activation. PMID 31226734
[this small molecule] up-regulates the quantity of Reduced Vitamin K (small molecule) as its precursor. PMID 31226734
[this small molecule] up-regulates the quantity of vitamin K (small molecule) as its precursor. PMID 31226734

Regulator: vitamin K epoxide
Identifier: CHEBI:28371